Regulated entity: DDX5
Type: protein
Organism: Homo sapiens
Identifier: P17844
Protein name: Probable ATP-dependent RNA helicase DDX5

Curated causal relations that act on it:
1. CBP/p300 (complex: EP300, CREBBP) up-regulates DDX5 by binding.
  Evidence (PMID 12527917; Homo sapiens): Cbp/p300 interact with p68 rna helicase / the atpase activity of p68 is required for the specific transcriptional activation of cbp
2. rep (Replicase polyprotein 1ab, Severe acute respiratory syndrome-related coronavirus) up-regulates the activity of DDX5 by binding.
  Evidence (PMID 19224332; Homo sapiens): To our knowledge, this is the first report to show that SARS-CoV helicase can interact directly with multifunctional protein Ddx5 in cell culture and that inhibition of Ddx5 results in the suppression of viral replication. We speculate that Ddx5 may act as a coactivator by direct binding to the SARS-CoV helicase, resulting in enhanced viral genome transcription and virus proliferation.
3. ABL1 (Tyrosine-protein kinase ABL1) up-regulates DDX5 by phosphorylation at Tyr593 (NGMNQQAyAYPATAA).
  Evidence (PMID 17018282; Homo sapiens): These results suggested that p68 was phosphorylated by c-abl in ht-29 cells under stimulation of pdgf. we demonstrated that tyrosine phosphorylation of p68 at y593 mediated pdgf-stimulated epithelial-mesenchymal transition (emt). We showed that pdgf treatment led to phosphorylation of p68 at y593 in the cell nucleus. The y593-phosphorylated p68 (referred to as phosphor-p68) promotes beta-catenin nuclear translocation via a wnt-independent pathway.
4. PAK5 (Serine/threonine-protein kinase PAK 5) stabilizes DDX5 by phosphorylation at Thr69 (HPDLARRtAQEVETY).
  Evidence (PMID 34936874; Homo sapiens, breast cancer cell): PAK5 promotes RNA helicase DDX5 sumoylation and miRNA-10b processing in a kinase-dependent manner in breast cancer The increased expression levels of PAK5 and phospho-DDX5 threonine 69 are associated with metastasis and poor clinical outcomes of patients. PAK5 facilitates the phosphorylation-dependent sumoylation of DDX5 to stabilize DDX5. Both the phosphorylation and sumoylation of DDX5 enhance the formation of a DDX5/Drosha/DGCR8 complex, thus promoting microRNA-10b processing.
5. PIAS1 (E3 SUMO-protein ligase PIAS1) up-regulates DDX5 by sumoylation at Lys53 (WNLDELPkFEKNFYQ).
  Evidence (PMID 17369852; Homo sapiens): We demonstrate that the sumo e3 ligase pias1 interacts with p68 and enhances its sumo modification in vivo / sumo modification enhances p68 transcriptional repression activity and inhibits the ability of p68 to function as a coactivator of p53.
6. PRKCA (Protein kinase C alpha type) down-regulates the activity of DDX5 by phosphorylation at Ser557 (VSAGIQTsFRTGNPT).
  Evidence (PMID 7525583; in vitro): We report that p68 is phosphorylated by protein kinase C in vitro and binds calmodulin in a Ca(2+)-dependent manner. Both phosphorylation and calmodulin binding inhibited p68 ATPase activity   In addition, a 20-amino acid peptide corresponding to residues 549-568 of p68 was phosphorylated in a Ca- and phospholipid-dependent manner hy PKC